Possible Mus musculus genes, matched automatically to the figure's text: Smad6, Smad7, Smad2, Smad3, Smad4, Tgfbr2

Caption: Schematic diagram representation of the proposed mechanisms whereby treatment with the TGF-β1R antagonist GW788388 inhibits the development of cardiac fibrosis and remodeling in Npr1 gene-ablated mutant mice: disruption of Npr1 gene leads to an unbalanced activation of TGF-β1 signaling cascade that triggers the expression of fibrotic markers, thereby activating the specific molecular and structural changes leading to fibrosis and hypertrophic remodeling in a mutant mouse heart. Treatment with the TGF-β1 receptor antagonist GW788388 ameliorates by blocking the activation and nuclear translocation of SMAD-mediated signaling networks, which protects against fibrosis and hypertrophic remodeling in 0-copy and 1-copy mutant mice hearts.
Paper: Genetic Disruption of Guanylyl Cyclase/Natriuretic Peptide Receptor-A Triggers Differential Cardiac Fibrosis and Disorders in Male and Female Mutant Mice: Role of TGF-β1/SMAD Signaling Pathway. Umadevi Subramanian, et al. Int J Mol Sci. 2022 Oct;23(19):11487. PMC9569686, F10
Pathway figure: Genetic Disruption of Guanylyl Cyclase/Natriuretic Peptide Receptor-A Triggers Differential Cardiac Fibrosis and Disorders in Male and Female Mutant Mice: Role of TGFB1/SMAD Signaling Pathway
